Relations of Homo sapiens RDH10 in HumanCyc, through Pathway Commons
The pairs below are inferred automatically from reactions and complexes. Any citations are for those, not for the pair itself.

RDH10 catalyses a step that follows the step catalysed by ABCA4 [PMID 12407145].
RDH10 catalyses a step that precedes the step catalysed by RBP4 [PMID 2444024, 12407145].